A biosynthetic gene cluster
Organism: Aspergillus nomius (NCBI taxon 41061)
Biosynthetic class: PKS
Locus: AY510454.1
Annotation: completeness unknown, quality questionable.

Genes, in cluster order
AAS90044.1 (382 aa, - strand): NorB. predicted role: biosynthetic, additional
AAS90045.1 (531 aa, + strand): CypA. predicted role: biosynthetic, additional; domains p450
AAS90046.1 (537 aa, + strand): AflT. predicted role: transport
AAS90047.1 (2100 aa, - strand): PksA. predicted role: biosynthetic; domain order SAT - PKS_KS(Iterative-KS) - PKS_AT - PT - PP-binding - Thioesterase
AAS90048.1 (270 aa, + strand): Nor-1. predicted role: biosynthetic, additional; domain order PKS_KR
AAS90049.1 (1673 aa, - strand): HexA. predicted role: biosynthetic, additional; domain order PKS_KS(Iterative-KS) - ACPS
AAS90050.1 (1889 aa, + strand): HexB. predicted role: biosynthetic, additional; domain order PKS_AT
AAS90051.1 (442 aa, - strand): AflR
AAS90052.1 (438 aa, + strand): AflJ. predicted role: biosynthetic, additional
AAS90053.1 (269 aa, + strand): AdhA. predicted role: biosynthetic, additional
AAS90054.1 (314 aa, + strand): EstA. predicted role: biosynthetic, additional
AAS90055.1 (388 aa, + strand): NorA. predicted role: biosynthetic, additional
AAS90056.1 (262 aa, + strand): Ver-1. predicted role: biosynthetic, additional; domain order PKS_KR
AAS90057.1 (493 aa, + strand): VerA. predicted role: biosynthetic, additional; domains p450
AAS90058.1 (495 aa, - strand): AvnA. predicted role: biosynthetic, additional; domains p450
AAS90059.1 (506 aa, - strand): VerB. predicted role: biosynthetic, additional; domains p450
AAS90067.1 (282 aa, - strand): AvfA
AAS90060.1 (386 aa, - strand): OmtB. predicted role: biosynthetic, additional
AAS90065.1 (422 aa, - strand): OmtA. predicted role: biosynthetic, additional
AAS90061.1 (528 aa, + strand): OrdA. predicted role: biosynthetic, additional; domains p450
AAS90066.1 (641 aa, + strand): VBS. predicted role: biosynthetic, additional; domains DAO
AAS90062.1 (508 aa, - strand): CypX. predicted role: biosynthetic, additional; domains p450
AAS90063.1 (604 aa, + strand): MoxY. predicted role: other
AAS90064.1 (268 aa, - strand): OrdB
AAS90068.1 (495 aa, - strand): HypA

References: PMID 15528514, doi:10.1007/bf00393843

This cluster makes aflatoxin B1, aflatoxin G1 (MIBiG BGC0000009).

Compounds
aflatoxin B1: class Cyclic polyketide, Polycyclic polyketide; SMILES COc1cc2c(c3oc(=O)c4c(c13)CCC4=O)[C@@H]1C=CO[C@@H]1O2; structure evidence: Experimental values match with authentic standard [doi:10.1007/bf00393843]; database ids pubchem:186907, chemspider:13758, chembl:CHEMBL1697694
aflatoxin G1: class Cyclic polyketide, Polycyclic polyketide; SMILES COC1=C2C3=C(C(=O)OCC3)C(=O)OC2=C4[C@H]5C=CO[C@H]5OC4=C1; structure evidence: Experimental values match with authentic standard [doi:10.1007/bf00393843]; database ids npatlas:NPA014300, pubchem:14421